Ramp2 (MGI:MGI:1859650)
GO-CAM causal activity model. Organism: Mus musculus.

Annotated activities:
- Ramp2 has coreceptor activity [direct assay: PMID 10854696]
- Ramp2 acts causally upstream of or within G protein-coupled receptor signaling pathway [physical interaction: PMID 10854696]